RHEA:80011: a ganglioside Ac-O-9-GD1b + CMP-N-acetyl-beta-neuraminate = a ganglioside Ac-O-9-GT1b + CMP + H(+)

Left side:
- a ganglioside Ac-O-9-GD1b [β-D-galactosyl-(1→3)-N-acetyl-β-D-galactosaminyl-(1→4)-[N-acetyl-9-O-acetylneuraminosyl-(2→8)-α-N-acetylneuraminosyl-(2→3)]-β-D-galactosyl-(1→4)-β-D-glucosyl-(1↔1')-ceramide(2−)]: CHEBI:231268; formula C54H84N4O40R2, charge -2; SMILES [1*][C@@H](O)[C@H](CO[C@@H]1O[C@H](CO)[C@@H](O[C@@H]2O[C@H](CO)[C@H](O[C@@H]3O[C@H](CO)[C@H](O)[C@H](O[C@@H]4O[C@H](CO)[C@H](O)[C@H](O)[C@H]4O)[C@H]3NC(C)=O)[C@H](O[C@]3(C(=O)[O-])C[C@H](O)[C@@H](NC(C)=O)[C@H]([C@H](O)[C@@H](CO)O[C@]4(C(=O)[O-])C[C@H](O)[C@@H](NC(C)=O)[C@H]([C@H](O)[C@H](O)COC(C)=O)O4)O3)[C@H]2O)[C@H](O)[C@H]1O)NC([2*])=O
- CMP-N-acetyl-beta-neuraminate [CMP-N-acetyl-β-neuraminate(2−)]: CHEBI:57812; formula C20H29N4O16P, charge -2; SMILES CC(=O)N[C@H]1[C@H]([C@H](O)[C@H](O)CO)O[C@](OP(=O)([O-])OC[C@H]2O[C@@H](n3ccc(N)nc3=O)[C@H](O)[C@@H]2O)(C(=O)[O-])C[C@@H]1O
Right side:
- a ganglioside Ac-O-9-GT1b [N-acetyl-α-neuraminosyl-(2→3)-β-D-galactosyl-(1→3)-N-acetyl-β-galactosaminyl-(1→4)-[α-N-acetyl-9-O-acetylneuraminosyl-(2→8)-N-acetyl-α-neuraminosyl-(2→3)]-β-D-galactosyl-(1→4)-β-D-glucosyl-(1↔1')-ceramide(3−)]: CHEBI:142333; formula C65H100N5O48R2, charge -3; SMILES [1*][C@@H](O)[C@H](CO[C@@H]1O[C@H](CO)[C@@H](O[C@@H]2O[C@H](CO)[C@H](O[C@@H]3O[C@H](CO)[C@H](O)[C@H](O[C@@H]4O[C@H](CO)[C@H](O)[C@H](O[C@]5(C(=O)[O-])C[C@H](O)[C@@H](NC(C)=O)[C@H]([C@H](O)[C@H](O)CO)O5)[C@H]4O)[C@H]3NC(C)=O)[C@H](O[C@]3(C(=O)[O-])C[C@H](O)[C@@H](NC(C)=O)[C@H]([C@H](O)[C@@H](CO)O[C@]4(C(=O)[O-])C[C@H](O)[C@@H](NC(C)=O)[C@H]([C@H](O)[C@H](O)COC(C)=O)O4)O3)[C@H]2O)[C@H](O)[C@H]1O)NC([2*])=O
- CMP [cytidine 5'-monophosphate(2−)]: CHEBI:60377; formula C9H12N3O8P, charge -2; SMILES Nc1ccn([C@@H]2O[C@H](COP(=O)([O-])[O-])[C@@H](O)[C@H]2O)c(=O)n1
- H(+) [hydron]: CHEBI:15378; formula H, charge 1; SMILES [H+]
Reaction SMILES (left to right): [1*][C@@H](O)[C@H](CO[C@@H]1O[C@H](CO)[C@@H](O[C@@H]2O[C@H](CO)[C@H](O[C@@H]3O[C@H](CO)[C@H](O)[C@H](O[C@@H]4O[C@H](CO)[C@H](O)[C@H](O)[C@H]4O)[C@H]3NC(C)=O)[C@H](O[C@]3(C(=O)[O-])C[C@H](O)[C@@H](NC(C)=O)[C@]([H])([C@H](O)[C@@H](CO)O[C@]4(C(=O)[O-])C[C@H](O)[C@@H](NC(C)=O)[C@]([H])([C@H](O)[C@H](O)COC(C)=O)O4)O3)[C@H]2O)[C@H](O)[C@H]1O)NC([2*])=O.[H][C@@]1([C@H](O)[C@H](O)CO)O[C@](OP(=O)([O-])OC[C@H]2O[C@@H](N3C=CC(N)=NC3=O)[C@H](O)[C@@H]2O)(C(=O)[O-])C[C@H](O)[C@H]1NC(C)=O>>[1*][C@@H](O)[C@H](CO[C@@H]1O[C@H](CO)[C@@H](O[C@@H]2O[C@H](CO)[C@H](O[C@@H]3O[C@H](CO)[C@H](O)[C@H](O[C@@H]4O[C@H](CO)[C@H](O)[C@H](O[C@]5(C(=O)[O-])C[C@H](O)[C@@H](NC(C)=O)[C@]([H])([C@H](O)[C@H](O)CO)O5)[C@H]4O)[C@H]3NC(C)=O)[C@H](O[C@]3(C(=O)[O-])C[C@H](O)[C@@H](NC(C)=O)[C@]([H])([C@H](O)[C@@H](CO)O[C@]4(C(=O)[O-])C[C@H](O)[C@@H](NC(C)=O)[C@]([H])([C@H](O)[C@H](O)COC(C)=O)O4)O3)[C@H]2O)[C@H](O)[C@H]1O)NC([2*])=O.NC1=NC(=O)N([C@@H]2O[C@H](COP(=O)([O-])[O-])[C@@H](O)[C@H]2O)C=C1.[H+]
Status: preliminary, chemically balanced.
Comment: Both compounds have been experimentally shown but not their conversion. Based on the alpha-2,3-sialyltransferase catalytic activity of enzymes such as ST3GAL2 (Q16842) we infer this reaction takes place.
General form of 1 reaction(s):
- a ganglioside Ac-O-9-GD1b(d18:1(4E)) + CMP-N-acetyl-beta-neuraminate = a ganglioside Ac-O-9-GT1b (d18:1(4E)) + CMP + H(+) (RHEA:80015)
